Regulator: desipramine
Type: chemical
Organism: Homo sapiens
Identifier: CHEBI:47781

Targets:
1. desipramine (chemical) down-regulates the activity of SLC6A4 by chemical inhibition. PMID 9400006